SBML model, repository KevinJChen/cellcollective: Cardiac development

Publication: PMID 23056457

Two types of distinct cardiac progenitor cell populations can be identified during early heart development: the first heart field (FHF) and second heart field (SHF) lineage that later form the mature heart. They can be characterized by differential expression of transcription and signaling factors. These regulatory factors influence each other forming a gene regulatory network. Here, we present a core gene regulatory network for early cardiac development based on published temporal and spatial expression data of genes and their interactions. This gene regulatory network was implemented in a Boolean computational model. Simulations reveal stable states within the network model, which correspond to the regulatory states of the FHF and the SHF lineages. Furthermore, we are able to reproduce the expected temporal expression patterns of early cardiac factors mimicking developmental progression. Additionally, simulations of knock-down experiments within our model resemble published phenotypes of mutant mice. Consequently, this gene regulatory network retraces the early steps and requirements of cardiogenic mesoderm determination in a way appropriate to enhance the understanding of heart development.

Compartments: extracellular; cytosol

Species
- exogen_BMP2_I [extracellular]: symbol S_13; fixed. External signaling factor BMP2 number 1
- Mesp1 [cytosol]: symbol S_1; initial 0; levels 0-1. Transcription factor Mesp1 Human UniProt AccessionID: Q9BRJ9 Mouse UniProt AccessionID: P97309
- Fgf8 [cytosol]: symbol S_2; initial 0; levels 0-1. Fibroblast growth factor 8 (mouse) UniProt Accession ID: P37237 Fibroblast growth factor 8 (human) UniProt Accession ID: P55075
- exogen_BMP2_II [cytosol]: symbol S_3; initial 0; levels 0-1. Exogenous BMP2
- GATAs [cytosol]: symbol S_4; initial 0; levels 0-1. Transcription factor GATA-4 (human) UniProt AccessionID: P43694 Transcription factor GATA-4 (mouse) UniProt AccessionID: Q08369
- Dkk1 [cytosol]: symbol S_5; initial 0; levels 0-1. (Human) Uniprot Accession ID: O94907 (Mouse) UniProt Accession ID: O54908
- exogen_CanWnt_I [cytosol]: symbol S_6; initial 0; levels 0-1. Exogenous canonical Wnt signaling
- Isl1 [cytosol]: symbol S_7; initial 0; levels 0-1. LIM homeodomain transcription factor Islet1 (mouse)
- Foxc1_2 [cytosol]: symbol S_8; initial 0; levels 0-1. Forkhead box protein C1 UniProt AccessionID: Q12948 Forkhead box protein C2 UniProt AccessionID: Q99958
- Bmp2 [cytosol]: symbol S_9; initial 0; levels 0-1. Bone morphogenetic protein 2 (mouse) Endothermal signal UniProt Accession ID: P21274
- Tbx5 [cytosol]: symbol S_10; initial 0; levels 0-1. T-box transcription factor TBX5 Gene Name: TBX5 UniProt ID: Q99593 Gene ID: 6910 FHF transcription factor
- Nkx2_5 [cytosol]: symbol S_11; initial 0; levels 0-1. Early cardiac regulatory gene Nkx-2.5 Human UniProt AccessionID: P52952 Mouse UniProt AccessionID: P42582
- Tbx1 [cytosol]: symbol S_12; initial 0; levels 0-1. T-box transcription factor 1 Mouse UniProt AccessionID: P70323
- exogen_canWnt_II [cytosol]: symbol S_14; initial 0; levels 0-1. Exogenous canonical Wnt signaling II
- canWnt [cytosol]: symbol S_15; initial 0; levels 0-1. Canonical Wnt signaling Wnt-3a (mouse) UniProt Accession ID: P27467

Logical rules
- Mesp1 [cytosol]: level 1 if S_15 = 1 and not (S_3 = 1); otherwise 0
   inputs: canWnt [cytosol] (activates), exogen_BMP2_II [cytosol] (inhibits)
   canWnt positively regulates Mesp1 [1,2]. exogen_BMP2_II negatively regulates Mesp1 [1].
- Fgf8 [cytosol]: level 1 if S_12 = 1 and not (S_1 = 1) or S_8 = 1 and not (S_1 = 1); otherwise 0
   inputs: Mesp1 [cytosol] (inhibits), Foxc1_2 [cytosol] (activates), Tbx1 [cytosol] (activates)
   Foxc1_2 or Tbx1 positively regulate Fgf8 [1,2,3]. Mesp1 negatively regulates Fgf8 [1,4].
- exogen_BMP2_II [cytosol]: level 1 if S_13 = 1; otherwise 0
   inputs: exogen_BMP2_I [extracellular] (activates)
   exogen_BMP2_I positively regulates exogen_BMP2_II [1].
- GATAs [cytosol]: level 1 if S_10 = 1 or S_1 = 1 or S_11 = 1; otherwise 0
   inputs: Mesp1 [cytosol] (activates), Tbx5 [cytosol] (activates), Nkx2_5 [cytosol] (activates)
   Nkx2_5, Mesp1, and Tbx5 all independently up regulate GATAs [1,2,3,4,5,6].
- Dkk1 [cytosol]: level 1 if S_1 = 1 or S_15 = 1 and not (S_3 = 1); otherwise 0
   inputs: Mesp1 [cytosol] (activates), canWnt [cytosol] (activates), exogen_BMP2_II [cytosol] (inhibits)
   Mesp1 positively regulates Dkk1 [1,3]. canWnt and not exogen_BMP2_II in conjunction regulate Dkk1 [1,2].
- exogen_CanWnt_I [cytosol]: level 1 if S_6 = 1; otherwise 0
   inputs: exogen_CanWnt_I [cytosol] (activates)
   exogen_CanWnt_I is regulated by iteself [1].
- Isl1 [cytosol]: level 1 if S_2 = 1 or S_15 = 1 and S_14 = 1 or S_1 = 1 or S_12 = 1; otherwise 0
   inputs: Mesp1 [cytosol] (activates), Fgf8 [cytosol] (activates), canWnt [cytosol] (activates), exogen_canWnt_II [cytosol] (activates), Tbx1 [cytosol] (activates)
   CanWnt in conjunction with exogen_canWnt_II up regulates Isl1 [1,2,3]. Fgf8 positively regulates Isl1 [1,4]. Mesp1 positively regulates Isl1 [1,5,6]. Tbx1 positively regulates Isl1 [1,7].
- Foxc1_2 [cytosol]: level 1 if S_15 = 1 and S_14 = 1; otherwise 0
   inputs: canWnt [cytosol] (activates), exogen_canWnt_II [cytosol] (activates)
   canWnt and exogen_canWnt_II independently positively regulate Foxc1_2 [1,2,3].
- Bmp2 [cytosol]: level 1 if S_3 = 1 and not (S_15 = 1); otherwise 0
   inputs: canWnt [cytosol] (inhibits), exogen_BMP2_II [cytosol] (activates)
   Bmp2 is negatively regulated by canWnt [1,2]. Bmp2 is positively regulated by exogen_BMP2_II [1].
- Tbx5 [cytosol]: level 1 if S_11 = 1 and not (S_5 = 1 and not (S_1 = 1) and not (S_10 = 1) or S_15 = 1 or S_12 = 1) or S_1 = 1 and not (S_5 = 1 and not (S_1 = 1) and not (S_10 = 1) or S_15 = 1 or S_12 = 1) or S_10 = 1 and not (S_5 = 1 and not (S_1 = 1) and not (S_10 = 1) or S_15 = 1 or S_12 = 1); otherwise 0
   inputs: Dkk1 [cytosol] (inhibits), Mesp1 [cytosol] (dual effect), Tbx5 [cytosol] (dual effect), canWnt [cytosol] (inhibits), Nkx2_5 [cytosol] (activates), Tbx1 [cytosol] (inhibits)
   Mesp1 activates Tbx5. Dkk1 inhibits Tbx5 when Mesp1 and Tbx5 are inactive. Tbx1 inhibits Tbx5. Tbx5 activates Tbx5. canWnt inhibits Tbx5. Nkx2_5 activates Tbx5.
- Nkx2_5 [cytosol]: level 1 if S_9 = 1 and S_4 = 1 or S_7 = 1 and S_4 = 1 or S_1 = 1 and S_5 = 1 or S_12 = 1 or S_10 = 1; otherwise 0
   inputs: Isl1 [cytosol] (activates), Mesp1 [cytosol] (activates), Dkk1 [cytosol] (activates), Tbx5 [cytosol] (activates), GATAs [cytosol] (activates), Bmp2 [cytosol] (activates), Tbx1 [cytosol] (activates)
   GATAs in conjunction with either Isl1 or Bmp2 up regulate Nkx2_5 [1,2,3,4].  Mesp1 and Dkk1 in conjunction positively regulates Nkx2_5 [1,5,6,7]. Tbx1 positively regulates Nkx2_5 [1,2]. Tbx5 positively regulates Nkx2_5 [1,2,8].
- Tbx1 [cytosol]: level 1 if S_8 = 1; otherwise 0
   inputs: Foxc1_2 [cytosol] (activates)
   Foxc1_2 positively regulates Tbx1 [1,2,3].
- exogen_canWnt_II [cytosol]: level 1 if S_6 = 1; otherwise 0
   inputs: exogen_CanWnt_I [cytosol] (activates)
   exong_canWnt_I positively regulates exogen_canWnt_II [1].
- canWnt [cytosol]: level 1 if S_14 = 1; otherwise 0
   inputs: exogen_canWnt_II [cytosol] (activates)
   exogen_canWnt_II positively regulates canWnt [1].